Organism: Pseudarthrobacter chlorophenolicus (strain ATCC 700700 / DSM 12829 / CIP 107037 / JCM 12360 / KCTC 9906 / NCIMB 13794 / A6) (Arthrobacter chlorophenolicus)

Sub-pathway: chorismate from D-erythrose 4-phosphate and phosphoenolpyruvate
Step 2 of 7: 3-dehydroquinate synthase, gene aroB (Achl_2009), UniProt B8H8V5, EC 4.2.3.4
  7-phospho-2-dehydro-3-deoxy-D-arabino-heptonate = 3-dehydroquinate + phosphate [RHEA:21968]
  Cofactors: Co(2+), Zn(2+), NAD(+)
  Location: Cytoplasm
  Evidence for the pathway: by sequence model
Step 4 of 7: Shikimate dehydrogenase (NADP(+)), gene aroE (Achl_3856), UniProt B8H806, EC 1.1.1.25
  shikimate + NADP(+) = 3-dehydroshikimate + NADPH + H(+) [RHEA:17737]
  Evidence for the pathway: by sequence model
Step 7 of 7: Chorismate synthase, gene aroC (Achl_2011), UniProt B8H8V7, EC 4.2.3.5
  5-O-(1-carboxyvinyl)-3-phosphoshikimate = chorismate + phosphate [RHEA:21020]
  Cofactors: FMNH2
  Evidence for the pathway: by sequence model

Pathway: chorismate biosynthesis (metabolic intermediate biosynthesis) in Pseudarthrobacter chlorophenolicus (strain ATCC 700700 / DSM 12829 / CIP 107037 / JCM 12360 / KCTC 9906 / NCIMB 13794 / A6) (Arthrobacter chlorophenolicus).
